Relations of Homo sapiens FOXN3-AS2 in Comparative Toxicogenomics Database, through Pathway Commons

FOXN3-AS2 is affected by aflatoxin B1 [PMID 27153756]; benzo[a]pyrene [PMID 27901495].